RAPGEF6 (Rap guanine nucleotide exchange factor (GEF) 6)
Signalling relations curated in SPIKE. Organism: Homo sapiens.

- Member of: GEFs (family)
- Upstream: ATM regulates (effect not stated) RAPGEF6 by phosphorylation [Matsuoka 2007, PMID 17525332]